UBE2E3: pathway-derived functional interactions
Reactome functional interaction network. Organism: Homo sapiens.

- UBE2E3 is functionally linked, without direction, to [same complex, shared input] RPS27A, UBA52, UBB, UBC.
- UBE2E3 is functionally linked, without direction, to [shared input] UBA1, UBA6.